OptFlux repository model iLB1027: Glycine, serine and threonine metabolism
Organism: an organism that the file does not name
2 reactions and 3 genes.
The model file names no subsystems; reactions are grouped by the subsystem or pathway that their identifiers have in BiGG, VMH, KEGG or MetaCyc, so a group may be only a fragment of its pathway.

- L-Homocysteine + Betaine → L-Methionine + Dimethylglycine in the cytoplasm. Betaine-homocysteine S-methyltransferase (EC 2.1.1.5), encoded by G_308752 or G_300977.
- Dimethylglycine + H2O + FAD, oxidized ⇌ Formaldehyde + Sarcosine + FADH2, reduced in the mitochondrion. Dimethylglycine dehydrogenase, encoded by G_308331.